EC 3.6.1.13: ADP-ribose diphosphatase (BRENDA) (part 1 of 5)
Reaction: ADP-D-ribose + H2O = AMP + D-ribose 5-phosphate
Class: Hydrolases > Acting on acid anhydrides > In phosphorus-containing anhydrides
Synonyms: More, pyrophosphatase, adenosine diphosphoribose, adenosine diphosphoribose pyrophosphatase, ADPR-PPase, ADP-ribose phosphohydrolase, ADPribose pyrophosphatase, ADP-ribose pyrophosphatase, ADPRibase, adenosine 5'-diphosphosugar pyrophosphatase, ADP-ribose diphosphatase, ADPRase, NUDT5 protein, mNUDT5 protein, NuhA, NUDT9alpha protein, NUDT9, YSA1H, submicromolar-K(m) ADP-ribose pyrophosphatase, NUDT9 protein, AtNUDT2, AtNUDT6, AtNUDT7, AtNUDT10, ADP-ribose pyrophosphatase Sll1054, ADP-ribose pyrophosphatase Slr0920, ADP-ribose pyrophosphatase Slr1134, ADPRibase-Mn, NUDT5, ADPR pyrophosphatase, NMN adenylyltransferase/ADP-ribose pyrophosphatase, NadM-Nudix, ADPRase-I, Ndx2, Nudix hydrolase, NUDX2, DR2204, ADP-ribose pyrophosphatase-I, Ndx4, ADP-ribose/NADH pyrophosphohydrolase, NUDX7, Nudix hydrolase 7, CinA, ADP-ribose/CDP-alcohol diphosphatase, Adprm, zgc:64213, ADP-ribose hydrolase, cADPR phosphohydrolase, cyclic ADPR phosphohydrolase, TtADPRase, MtADPRase, MT1739, MutT/nudix family protein, EcADPRase, AtNUDX7, AT4G12720
BRENDA pathways: d-mannose degradation; purine metabolism
KEGG pathways: Biosynthesis of secondary metabolites; Fructose and mannose metabolism; Glycerophospholipid metabolism; Nicotinate and nicotinamide metabolism; Purine metabolism; Starch and sucrose metabolism
MetaCyc pathways: NAD salvage (plants); NAD salvage pathway I (PNC VI cycle); NAD salvage pathway II (PNC IV cycle); NAD salvage pathway III (to nicotinamide riboside)

Protein:
- Homo sapiens, Oryctolagus cuniculus, Rattus norvegicus, Methanocaldococcus jannaschii, Cereibacter sphaeroides, Escherichia coli, Saccharomyces cerevisiae, Artemia sp., Mus musculus, Thermus thermophilus, Thermus thermophilus HB8 / ATCC 27634 / DSM 579, Arabidopsis thaliana, Arabidopsis sp. [Kim 1980, Wu 1978, Doherty 1962, Bernet 1994, Sheikh 1998, Kim 1998, Dunn 1999, Ribeiro 1995, Fernandez 1996, Canales 1995, Ribeiro 1997, Ribeiro 1999, Ribeiro 2001, Yang 2000, Perraud 2003, Yoshiba 2004, Ooga 2005, Carloto 2006, Ogawa 2005, Jambunathan 2006, Rafty 2002]
- AcMNPV, ORF38; Autographa californica multiple nucleopolyhedrovirus [Ge 2007]
- gene NUDT5; Homo sapiens [Yu 2007]
- strain PCC 6803; Synechocystis sp. [Okuda 2005]
- ADPRM (Q3LIE5); Homo sapiens [Ribeiro 2018]
- adprm (Q7T291); Danio rerio [Rodrigues 2012]
- ADPRM (W0NWJ0); Homo sapiens [Cabezas 2015]
- DR_2204 (Q9RSC1); Deinococcus radiodurans [Goncalves 2009]
- MT1739 (O33199); Mycobacterium tuberculosis, Mycobacterium tuberculosis CDC 1551, Mycobacterium tuberculosis Oshkosh [Furuike 2016]
- nadM (Q5NHR1); Francisella tularensis [Huang 2008]
- ndx4 (Q84CU3); Thermus thermophilus, Thermus thermophilus HB8 / ATCC 27634 / DSM 579 [Yoshiba 2003, Wakamatsu 2008, Okazaki 2012, Furuike 2016]
- nudF (P44684); Haemophilus influenzae [Dunn 1999]
- nudF (P54570); Bacillus subtilis [Dunn 1999]
- nudF (Q93K97); Escherichia coli [Gabelli 2002, Gabelli 2001, Furuike 2016]
- NUDT2 (Q94B74); Arabidopsis thaliana [Ogawa 2009]
- NUDT5 (Q9UKK9); Homo sapiens [Gasmi 1999, Yang 2000, Zha 2008, Ito 2011, Zha 2006, Arimori 2011, Furuike 2016]
- NUDT7 (Q9SU14); Arabidopsis thaliana, Arabidopsis thaliana Col-0 [Ishikawa 2010, Njuguna 2019]
- NUDT9 (Q9BW91) (Nudix motif); Homo sapiens [Lin 2001]
- NUDT9 (Q9BW91), NUDT6 (P53370) (NUDT9 (Q9BW91): isoform NUDT9; NUDT6 (P53370): isoform NUDT6); Homo sapiens [Debar 2023]
- Q83ZD0 (PCC 7002); Synechococcus sp. [Okuda 2004]
- slr0787 (Q55928); Synechocystis sp. [Huang 2008]
- TTHA1820 (Q5SHB0) (enzyme displays both nicotinamide mononucleotide deamidase and ADP-ribose diphosphatase activities); Thermus thermophilus, Thermus thermophilus DSM 579 [Karuppiah 2014]

Reaction and mechanism:
- ADP-D-ribose + H2O = AMP + D-ribose 5-phosphate (molecular catalytic mechanism involving Arg51, Arg111, Glu112, and Glu116, active site structure, substrate binding involving Arg51, Leu98, Trp28 and Trp46 and transition-state structure, structure-function relationship, and kinetic analysis); Homo sapiens [Zha 2008]
- ADP-D-ribose + H2O = AMP + D-ribose 5-phosphate (substrate binding mode in the active site of the ADPRase domain and catalytic mechanism); Francisella tularensis, Synechocystis sp. [Huang 2008]

Natural substrates and products:
- ADP-ribose/CDP-alcohol diphosphatase (ADPRibase-Mn) acts as cyclic ADP-ribose (cADPR) phosphohydrolase with much lower efficiency than on its major substrates; Homo sapiens [Ribeiro 2018]
- ADP-alpha-D-ribose + H2O -> AMP + D-ribose 5-phosphate; Arabidopsis thaliana, Arabidopsis thaliana Col-0 [Njuguna 2019]
- ADP-D-ribose + H2O -> AMP + D-ribose 5-phosphate; Homo sapiens, Mus musculus [Zha 2008, Zha 2006, Rafty 2002, Arimori 2011, Ribeiro 2018]
- ADP-ribose + H2O -> AMP + D-ribose 5-phosphate; Synechocystis sp., Homo sapiens, Thermus thermophilus, Thermus thermophilus HB8 / ATCC 27634 / DSM 579, Francisella tularensis, Autographa californica multiple nucleopolyhedrovirus [Okuda 2005, Yu 2007, Wakamatsu 2008, Huang 2008, Ge 2007]
- ADP-ribose + H2O -> AMP + D-ribose 5-phosphate (protective enzyme whose function is to limit the intracellular accumulation of ADP-ribose); Homo sapiens [Carloto 2006]
- ADP-ribose + H2O -> AMP + D-ribose 5-phosphate (the enzyme may have a predominant role in free ADP-ribose turnover and as a protective agent preventing the accumulation of this potential dangerous metabolite); Homo sapiens [Ribeiro 2001]
- ADP-ribose + H2O -> AMP + D-ribose 5-phosphate (the enzyme plays a key role in regulating the intracellular ADPribose levels, and prevents nonenzymatic ADP-ribosylation); Thermus thermophilus, Thermus thermophilus HB8 / ATCC 27634 / DSM 579 [Yoshiba 2004]
- ADP-ribose + H2O -> AMP + D-ribose 5-phosphate (the enzyme plays important roles in controlling the intracellular levels of ADPR and preventing non-enzymatic ADP-ribosylation of proteins by hydrolyzing ADPR to AMP and ribose 5?-phosphate); Homo sapiens [Zha 2008]
- ADP-ribose + H2O -> AMP + ribose 5-phosphate (the function of the enzyme might be to remove free ADP-ribose arising from NAD+ and protein-bound poly- and non-enzymic protein glycation); Homo sapiens [Gasmi 1999]
- ADPribose + H2O -> AMP + D-ribose 5-phosphate (the enzyme may play a role in tellurite resistance); Escherichia coli, Saccharomyces cerevisiae, Cereibacter sphaeroides, Methanocaldococcus jannaschii, Bacillus subtilis, Haemophilus influenzae [Dunn 1999]
- ADPribose + H2O -> AMP + D-ribose 5-phosphate (the enzyme may play an important role in the regulation of intracellular steady-state of free ADPribose); Homo sapiens [Kim 1998]
- CDP-choline + H2O -> CMP + phosphocholine (reaction of EC 3.6.1.53); Homo sapiens [Ribeiro 2018]
- cyclic ADP-ribose + H2O -> N1-(5-phosphoribosyl)-AMP; Homo sapiens [Ribeiro 2018]
- FAD + H2O -> ? (preferred substrate); Thermus thermophilus, Thermus thermophilus HB8 / ATCC 27634 / DSM 579 [Wakamatsu 2008]
- NADH + H2O -> AMP + NMNH; Arabidopsis thaliana, Arabidopsis thaliana Col-0 [Njuguna 2019]
- NADP+ + H2O -> nicotinic acid mononucleotide + phosphate; Homo sapiens [Ribeiro 2018]

Substrates and products:
- hNUDT5 can utilize a variety of ADP-sugar conjugates as substrate, with a preference for ADPR; Homo sapiens [Zha 2008]
- no activity with ADPglucose, ADPmannose, UDPglucose; Homo sapiens [Ribeiro 2001]
- no or very poor substrates: ADP-glucose, UDP-glucose, CDP-glucose, CDP, CMP, AMP, and 3',5'-cAMP; Danio rerio [Rodrigues 2012]
- the enzyme is a bifunctional NMN adenylyltransferase/ADP-ribose diphosphatase, NMN specificity of the enzyme, overview; Francisella tularensis, Synechocystis sp. [Huang 2008]
- three diphosphatases: 1.ADPRibase-I: an ADP-ribose diphosphatase highly specific for ADPribose and IDPribose in presence of Mg2+, but active also on non-reducing ADP-hexoses and dinucleotides, not on NAD+, when Mg2+ is replaced with Mn2+, 2. ADPRibase-Mn: a Mn2+-dependent diphosphatase active on ADPribose and IDPribose, dinucleotides and CDP alcohols, 3. ADPribase-II: a rather unspecific diphosphatase that, with Mg2+, is active on AMP or IMP containing NDP sugars and dinucleotides, not on NAD+, and with Mn2+ also active on non-adenine NDP-sugars and CDP-alcohols; Rattus norvegicus [Canales 1995]
- 1,Nepsilon-etheno-ADP-ribose + H2O -> 1,Nepsilon-etheno-AMP-ribose + phosphate (fluorogenic substrate; product: the product is converted to fluorescent 1,Nepsilon-etheno-adenosine by alkaline phosphatase for detection); Homo sapiens [Yu 2007]
- 2''-O-acetyl-ADP-ribose + H2O -> AMP + 2-O-acetyl-D-ribose 5-phosphate; Mus musculus [Rafty 2002]
- 2',3'-cAMP + H2O -> 3'AMP; Homo sapiens [Cabezas 2015]
- 2',3'-cAMP + H2O -> 3'AMP (product: 95% of products); Danio rerio [Rodrigues 2012]
- 2-hydroxy-ATP + H2O -> ? (about 30% of the activity with NADH); Homo sapiens [Debar 2023]
- 8-oxo-dADP + H2O -> ?; Homo sapiens [Arimori 2011]
- 8-oxo-dGDP + H2O -> 8-oxo-dGMP + phosphate; Homo sapiens [Ito 2011]
- 8-oxo-dGDP + H2O -> ?; Homo sapiens [Arimori 2011]
- 8-oxo-dGTP + H2O -> ? (the enzyme hardly acts on 8-oxo-dGTP); Homo sapiens [Ito 2011]
- ADP + H2O -> AMP + phosphate; Danio rerio [Rodrigues 2012]
- ADP-D-ribose + H2O -> AMP + D-ribose 5-phosphate (about 50% of the activity with NADH); Homo sapiens [Debar 2023]
- ADP-D-ribose + H2O -> AMP + D-ribose 5-phosphate (best substrate, Mg2+ required for optimum catalysis); Homo sapiens [Debar 2023]
- ADP-glucose + H2O -> ? (low activity); Thermus thermophilus, Thermus thermophilus HB8 / ATCC 27634 / DSM 579 [Wakamatsu 2008]
- ADP-glucose + H2O -> AMP + alpha-D-glucose 1-phosphate (56% of the activity with ADP-ribose); Homo sapiens [Gasmi 1999]
- ADP-glucose + H2O -> AMP + alpha-D-glucose 1-phosphate (9% of the activity with ADPribose); Synechococcus sp. [Okuda 2004]
- ADP-glucose + H2O -> AMP + alpha-D-glucose 1-phosphate (ADPRibase II, very low activity with ADPRibase I); Rattus norvegicus [Canales 1995]
- ADP-glucose + H2O -> AMP + alpha-D-glucose 1-phosphate (about 70% of the activity with ADP-mannose); Homo sapiens [Yang 2000]
- ADP-glucose + H2O -> AMP + alpha-D-glucose 1-phosphate (about 70% of the activity with ADP-ribose); Mus musculus [Yang 2000]
- ADP-glucose + H2O -> AMP + alpha-D-glucose 1-phosphate (at 21% of the activity with ADPribose); Homo sapiens [Kim 1998]
- ADP-glucose + H2O -> AMP + alpha-D-glucose 1-phosphate (kcat/Km is 3% of the kcat/Km for ADP-ribose); Thermus thermophilus [Ooga 2005]
- ADP-mannose + H2O -> AMP + D-mannose 1-phosphate; Homo sapiens [Yang 2000]
- ADP-mannose + H2O -> AMP + D-mannose 1-phosphate (103% of the activity with ADP-ribose); Homo sapiens [Gasmi 1999]
- ADP-mannose + H2O -> AMP + D-mannose 1-phosphate (ADPRibase II, low activity with ADPRibase I); Rattus norvegicus [Canales 1995]
- ADP-mannose + H2O -> AMP + D-mannose 1-phosphate (about 80% of the activity with ADP-ribose); Mus musculus [Yang 2000]
- ADP-mannose + H2O -> AMP + D-mannose 1-phosphate (at 70% of the activity with ADPribose); Homo sapiens [Kim 1998]
- ADP-ribose + H2O -> AMP + D-ribose 5-phosphate; Homo sapiens, Thermus thermophilus, Thermus thermophilus HB8 / ATCC 27634 / DSM 579, Arabidopsis thaliana, Danio rerio [Ribeiro 2001, Yoshiba 2004, Carloto 2006, Ogawa 2009, Ishikawa 2010, Cabezas 2015, Rodrigues 2012]
- ADP-ribose + H2O -> AMP + D-ribose 5-phosphate (ADP-ribose pyrophosphatase Sll1054 hydrolyzes ADP-ribose specifically); Synechocystis sp. [Okuda 2005]
- ADP-ribose + H2O -> AMP + D-ribose 5-phosphate (ADP-ribose pyrophosphatase Slr0920 hydrolyzes ADP-ribose specifically); Synechocystis sp. [Okuda 2005]
- ADP-ribose + H2O -> AMP + D-ribose 5-phosphate (ADP-ribose pyrophosphatase Slr1134 hydrolyzes ADP-ribose, NADH and flavin adenine dinucleotide); Synechocystis sp. [Okuda 2005]
- ADP-ribose + H2O -> AMP + D-ribose 5-phosphate (AtNUDT10 shows both ADP-ribose and NADH pyrophosphatase activity); Arabidopsis thaliana [Ogawa 2005]
- ADP-ribose + H2O -> AMP + D-ribose 5-phosphate (AtNUDT2 shows both ADP-ribose and NADH pyrophosphatase activity); Arabidopsis thaliana [Ogawa 2005]
- ADP-ribose + H2O -> AMP + D-ribose 5-phosphate (AtNUDT6 shows both ADP-ribose and NADH pyrophosphatase activity); Arabidopsis thaliana [Ogawa 2005]
- ADP-ribose + H2O -> AMP + D-ribose 5-phosphate (AtNUDT7 shows both ADP-ribose and NADH pyrophosphatase activity); Arabidopsis thaliana [Ogawa 2005]
- ADP-ribose + H2O -> AMP + D-ribose 5-phosphate (Growth Factor Gene 1 (GFG1, At4g12720) encodes a nudix hydrolase, that is an NADH pyrophosphatase and ADP-ribose pyrophosphatase); Arabidopsis sp. [Jambunathan 2006]
- ADP-ribose + H2O -> AMP + D-ribose 5-phosphate (highly specific substrate); Thermus thermophilus, Thermus thermophilus HB8 / ATCC 27634 / DSM 579 [Okazaki 2012]
- ADP-ribose + H2O -> AMP + D-ribose 5-phosphate (interactions responsible for the substrate recognition are located at the terminal moieties of the substrate. The adenine moiety is recognized by Ile-19 and the main chain carbonyl group of Glu-29 and/or Gly-104. The terminal ribose moiety is recognized by the sum of some weak interactions with multiple residues that are close in space. Glu-82 and Glu-86 are essential for catalysis but unlikely to act as a catalytic base. Two-metal ion mechanism for the catalysis of ADPRase in which a water molecule is activated to act as a nucleophile by the cations coordinated by Glu-82 and Glu-86. Arg-54, Glu-70, Arg-81, and Glu-85 are predicted to support this nucleophilic attack on the R-phosphate of the substrate); Thermus thermophilus [Ooga 2005]
- ADP-ribose + H2O -> AMP + D-ribose 5-phosphate (preferred substrate); Homo sapiens [Zha 2008]
- ADP-ribose + H2O -> AMP + D-ribose 5-phosphate (preferred substrate, substrate recognition and binding structure, overview); Thermus thermophilus, Thermus thermophilus HB8 / ATCC 27634 / DSM 579 [Wakamatsu 2008]
- ADP-ribose + H2O -> AMP + D-ribose 5-phosphate (substrate binding structure, overview); Francisella tularensis, Synechocystis sp. [Huang 2008]
- ADP-ribose + H2O -> AMP + ribose 5-phosphate; Homo sapiens, Mus musculus [Gasmi 1999, Yang 2000]
- ADP-ribose + H2O -> AMP + ribose 5-phosphate (ADP-ribose is a better substrate compared with 8-oxo-dGDP); Homo sapiens [Ito 2011]
- ADP-ribose + H2O -> AMP + ribose 5-phosphate (about 65% of the activity with ADP-mannose); Homo sapiens [Yang 2000]
- ADPribose + H2O -> AMP + D-ribose 5-phosphate; Homo sapiens, Oryctolagus cuniculus, Rattus norvegicus, Methanocaldococcus jannaschii, Escherichia coli, Saccharomyces cerevisiae, Cereibacter sphaeroides, Bacillus subtilis, Haemophilus influenzae, Artemia sp., Synechococcus sp. [Kim 1980, Wu 1978, Doherty 1962, Bernet 1994, Sheikh 1998, Kim 1998, Dunn 1999, Ribeiro 1995, Fernandez 1996, Canales 1995, Ribeiro 1997, Ribeiro 1999, Lin 2001, Okuda 2004, Perraud 2003, Gabelli 2001]
- ADPribose + H2O -> AMP + D-ribose 5-phosphate (nucleophilic attack at the adenosyl phosphate. The enzyme cycles between an open free enzyme and a closed substrate-metal complex conformation. This cycling may be important in preventing nonspecific hydrolysis of other nucleotides); Escherichia coli [Gabelli 2002]
- ADPribose 2'-phosphate + H2O -> adenosine 2',5'-diphosphate + D-ribose 5-phosphate; Methanocaldococcus jannaschii [Sheikh 1998]
- cADP-ribose + H2O -> N1-(5-phosphoribosyl)-AMP + phosphate; Homo sapiens, Danio rerio [Cabezas 2015, Rodrigues 2012]
- CDP-choline + H2O -> CMP + choline phosphate; Homo sapiens, Danio rerio [Cabezas 2015, Rodrigues 2012]
- CDP-ethanolamine + H2O -> CMP + ethanolamine phosphate; Danio rerio [Rodrigues 2012]
- CDP-glucose + H2O -> CMP + glucose 5-phosphate (at 5% of the activity with ADPribose); Homo sapiens [Kim 1998]
- CDP-glycerol + H2O -> CMP + glycerol phosphate; Danio rerio [Rodrigues 2012]
- CDP-ribose + H2O -> CMP + D-ribose 5-phosphate (kcat/Km is 2.5% of the kcat/Km for ADP-ribose); Thermus thermophilus [Ooga 2005]
- diadenosine 5',5''-diphosphate + H2O -> ? (20% the activity with ADP-ribose); Homo sapiens [Gasmi 1999]
- FAD + H2O -> ?; Homo sapiens [Debar 2023]
- FAD + H2O -> ? (ADPRibase-Mn and ADPRibase II, very low activity with ADPRibase I in presence of Mn2+); Rattus norvegicus [Canales 1995]
- FAD + H2O -> ? (about 30% of the activity with NADH); Homo sapiens [Debar 2023]
- GDP-glucose + H2O -> GMP + glucose 5-phosphate (7% of the activity with ADP-ribose); Homo sapiens [Gasmi 1999]
- GDP-glucose + H2O -> GMP + glucose 5-phosphate (about 15% of the activity with ADP-mannose); Homo sapiens [Yang 2000]
- GDP-glucose + H2O -> GMP + glucose 5-phosphate (about 15% of the activity with ADP-ribose); Mus musculus [Yang 2000]
- GDP-mannose + H2O -> GMP + D-mannose 1-phosphate; Escherichia coli [Dunn 1999]
- GDP-mannose + H2O -> GMP + D-mannose 1-phosphate (about 15% of the activity with ADP-mannose); Homo sapiens [Yang 2000]
- GDP-mannose + H2O -> GMP + D-mannose 1-phosphate (about 20% of the activity with ADP-ribose); Mus musculus [Yang 2000]
- GDP-mannose + H2O -> GMP + D-mannose 1-phosphate (at 1% of the activity with ADPribose); Saccharomyces cerevisiae [Dunn 1999]
- GDP-mannose + H2O -> GMP + D-mannose 1-phosphate (at 40% of the activity with ADPribose); Homo sapiens [Kim 1998]
- GDP-mannose + H2O -> GMP + D-mannose 1-phosphate (at 59% of the activity with ADPribose); Haemophilus influenzae [Dunn 1999]
- GDP-mannose + H2O -> GMP + D-mannose 1-phosphate (at 9% of the activity with ADPribose); Saccharomyces cerevisiae [Dunn 1999]
- GDP-ribose + H2O -> GMP + D-ribose 5-phosphate (kcat/Km is 3% of the kcat/Km for ADP-ribose); Thermus thermophilus [Ooga 2005]
- IDP-ribose + H2O -> IMP + D-ribose 5-phosphate (138% of the activity with ADPribose); Homo sapiens [Ribeiro 2001]
- IDP-ribose + H2O -> IMP + ribose 5-phosphate; Rattus norvegicus [Fernandez 1996, Canales 1995]
- IDP-ribose + H2O -> IMP + ribose 5-phosphate (77% of the activity with ADPribose); Artemia sp. [Fernandez 1996]
- IDP-ribose + H2O -> IMP + ribose 5-phosphate (9% of the activity with ADP-ribose); Homo sapiens [Gasmi 1999]
- IDP-ribose + H2O -> IMP + ribose 5-phosphate (at 59% of the activity with ADPribose); Homo sapiens [Kim 1998]
- IDPribose + H2O -> IMP + D-ribose 5-phosphate (77% of the activity with ADPribose); Homo sapiens [Lin 2001]
- NAD+ + H2O -> ? (ADPRibase-Mn in presence of Mn2+, no activity with ADPRibase I and ADPRibase II); Rattus norvegicus [Canales 1995]
- NAD+ + H2O -> AMP + NMN (7% of the activity with ADP-ribose); Homo sapiens [Gasmi 1999]
- NAD+ + H2O -> AMP + NMN + H+ (about 2% of the activity with NADH); Homo sapiens [Debar 2023]
- NAD+ + H2O -> AMP + NMN + H+ (about 20% of the activity with NADH); Homo sapiens [Debar 2023]
- NADH + H2O -> ?; Arabidopsis thaliana [Ogawa 2009]
- NADH + H2O -> ? (ADPRibase I, ADPribase II and ADPRibase-Mn in presence of Mn2+); Rattus norvegicus [Canales 1995]
- NADH + H2O -> ? (at 12% of the activity with ADPribose); Saccharomyces cerevisiae [Dunn 1999]
- NADH + H2O -> ? (at 15% of the activity with ADPribose); Haemophilus influenzae [Dunn 1999]
- NADH + H2O -> ? (at 2% of the activity with ADPribose); Bacillus subtilis [Dunn 1999]
- NADH + H2O -> ? (at 9% of the activity with ADPribose); Escherichia coli [Dunn 1999]
- NADH + H2O -> AMP + NMNH (7% of the activity with ADP-ribose); Homo sapiens [Gasmi 1999]
- NADH + H2O -> AMP + NMNH (about 12% of the activity with ADP-mannose); Homo sapiens [Yang 2000]
- NADH + H2O -> AMP + NMNH (about 15% of the activity with ADP-ribose); Mus musculus [Yang 2000]
- NADH + H2O -> AMP + NMNH (best substrate); Homo sapiens [Debar 2023]
- NADH + H2O -> AMP + NMNH (best substrate in presence of Mn2+); Homo sapiens [Debar 2023]
- NADPH + H2O -> AMP + ? (12% of the activity with ADP-ribose); Homo sapiens [Gasmi 1999]
- UDP-galactose + H2O -> UDP + galactose (7% of the activity with ADP-ribose); Homo sapiens [Gasmi 1999]
- UDP-glucose + H2O -> UMP + glucose 5-phosphate (about 12% of the activity with ADP-mannose); Homo sapiens [Yang 2000]
- UDP-glucose + H2O -> UMP + glucose 5-phosphate (about 5% of the activity with ADP-ribose); Mus musculus [Yang 2000]
- UDP-glucose + H2O -> UMP + glucose 5-phosphate (at 5% of the activity with ADPribose); Homo sapiens [Kim 1998]
- UDP-mannose + H2O -> UMP + D-mannose 1-phosphate (about 15% of the activity with ADP-mannose); Homo sapiens [Yang 2000]
- UDP-mannose + H2O -> UMP + D-mannose 1-phosphate (about 5% of the activity with ADP-ribose); Mus musculus [Yang 2000]
- UDP-mannose + H2O -> UMP + D-mannose 1-phosphate (at 20% of the activity with ADPribose); Homo sapiens [Kim 1998]

References:
[Kim 1980] Kim, Y.P.; Kahng, J.B.; Choi, J.Y. Adenosine diphosphate ribose pyrophosphohydrolase in human skin (1980), J. Dermatol., 7, 11-15.
[Wu 1978] Wu, J.M.; Lennon, M.B.; Suhadolnik, R.J. Catabolism of NAD+ in rabbit reticulocyte lysates (1978), Biochim. Biophys. Acta, 520, 588-597.
[Doherty 1962] Doherty, M.D.; Morrison, J.F. The hydrolysis of adenosine diphosphate ribose by a specific phosphohydrolase of rabbit-muscle extracts (1962), Biochim. Biophys. Acta, 65, 364-366.
[Bernet 1994] Bernet, D.; Pinto, R.M.; Costas, M.J.; Canales, J.; Cameselle, J.C. Rat liver mitochondrial ADP-ribose pyrophosphatase in the matrix space with low Km for free ADP-ribose (1994), Biochem. J., 299, 679-682.
[Sheikh 1998] Sheikh, S.; O'Handley, S.F.; Dunn, C.A.; Bessman, M.J. Identification and characterization of the nudix hydrolase from the archaeon, Methanococcus jannaschii, as a highly specific ADP-ribose pyrophosphatase (1998), J. Biol. Chem., 273, 20924-20928.
[Kim 1998] Kim, J.S.; Kim, W.Y.; Rho, H.W.; Park, J.W.; Park, B.H.; Han, M.K.; Kim, U.H.; Kim, H.R. Purification and characterization of adenosine diphosphate ribose pyrophosphatase from human erythrocytes (1998), Int. J. Biochem. Cell Biol., 30, 629-638.
[Dunn 1999] Dunn, C.A.; OæHandley, S.F.; Frick, D.N.; Bessman, M.J. Studies on the ADP-ribose pyrophosphatase subfamily of the nudix hydrolases and tentative identification of trgB, a gene associated with tellurite resistance (1999), J. Biol. Chem., 274, 32318-32324.
[Ribeiro 1995] Ribeiro, J.M.; Cameselle, J.C.; Fernandez, A.; Canales, J.; Pinto, R.M.; Costas, M.J. Inhibition of ADP-ribose pyrophosphatase-I by nitric-oxide-generating systems: a mechanism linking nitric oxide to processes dependent on free ADP-ribose (1995), Biochem. Biophys. Res. Commun., 213, 1075-1081.
[Fernandez 1996] Fernandez, A.; Ribeiro, J.M.; Costas, M.J.; Pinto, R.M.; Canales, J.; Cameselle, J.C. Specific ADP-ribose pyrophosphatase from Artemia cysts and rat liver: effects of nitroprusside, fluoride and ionic strength (1996), Biochim. Biophys. Acta, 1290, 121-127.
[Canales 1995] Canales, J.; Pinto, R.M.; Costas, M.J.; Hernandez, M.T.; Miro, A.; Bernet, D.; Fernandez, A.; Cameselle, J.C. Rat liver nucleoside diphosphosugar or diphosphoalcohol pyrophosphatase different from nucleotide pyrophosphatase or phosphodiesterase I: substrate specificities of Mg2+- and/or Mn2+-depeneent hydrolases acting on ADP-ribose (1995), Biochim. Biophys. Acta, 1246, 167-177.
[Ribeiro 1997] Ribeiro, J.M.; Agudo, A.; Costas, M.J.; Cameselle, J.C. Rat liver ADP-ribose pyrophosphatase-I as an in vitro target of the acetaminophen metabolite N-acetyl-p-benzoquinoneimine (1997), Biochim. Biophys. Acta, 1336, 403-4o8.
[Ribeiro 1999] Ribeiro, J.M.; Costas, M.J.; Cameselle, J.C. ADP-ribose pyrophosphatase-I partially purified from livers of rats overdosed with acetaminophen reveals enzyme inhibition in vivo reverted in vitro by dithiothreitol (1999), J. Biochem. Mol. Toxicol., 13, 171-177.
[Gasmi 1999] Gasmi, L.; Cartwright, J.L.; McLennan, A.G. Cloning, expression and characterization of YSA1H, a human adenosine 5'-diphosphosugar pyrophosphatase possessing a MutT motif (1999), Biochem. J., 344, 331-337.
[Yoshiba 2003] Yoshiba, S.; Nakagawa, N.; Masui, R.; Shibata, T.; Inoue, Y.; Yokoyama, S.; Kuramitsu, S. Overproduction, crystallization and preliminary diffraction data of ADP-ribose pyrophosphatase from Thermus thermophilus HB8 (2003), Acta Crystallogr. Sect. D, 59, 1840-1842.
[Gabelli 2002] Gabelli, S.B.; Bianchet, M.A.; Ohnishi, Y.; Ichikawa, Y.; Bessman, M.J.; Amzel, L.M. Mechanism of the Escherichia coli ADP-ribose pyrophosphatase, a Nudix hydrolase (2002), Biochemistry, 41, 9279-9285.
[Ribeiro 2001] Ribeiro, J.M.; Carloto, A.; Costas, M.J.; Cameselle, J.C. Human placenta hydrolases active on free ADP-ribose: an ADP-sugar pyrophosphatase and a specific ADP-ribose pyrophosphatase (2001), Biochim. Biophys. Acta, 1526, 86-94.
[Lin 2001] Lin, S.; Gasmi, L.; Xie, Y.; Ying, K.; Gu, S.; Wang, Z.; Jin, H.; Chao, Y.; Wu, C.; Zhou, Z.; Tang, R.; Mao, Y.; McLennan, A.G. Cloning, expression and characterisation of a human Nudix hydrolase specific for adenosine 5'-diphosphoribose (ADP-ribose) (2001), Biochim. Biophys. Acta, 1594, 127-135.
[Okuda 2004] Okuda, K.; Nishiyama, Y.; Morita, E.H.; Hayashi, H. Identification and characterization of NuhA, a novel Nudix hydrolase specific for ADP-ribose in the cyanobacterium Synechococcus sp. PCC 7002 (2004), Biochim. Biophys. Acta, 1699, 245-252.
[Yang 2000] Yang, H.; Slupska, M.M.; Wei, Y.F.; Tai, J.H.; Luther, W.M.; Xia, Y.R.; Shih, D.M.; Chiang, J.H.; Baikkalov, C.; Fitz-Gibbon, S.; Phan, I.T.; Conrad, A.; Miller, J.H. Cloning and characterization of a new member of nudix hydrolases from human and mouse (2000), J. Biol. Chem., 275, 8844-8853.
[Perraud 2003] Perraud, A.L.; Shen, B.; Dunn, C.A.; Rippe, K.; Smith, M.K.; Bessman, M.J.; Stoddard, B.L.; Scharenberg, A.M. NUDT9, a member of the Nudix hydrolase family, is an evolutionarily conserved mitochondrial ADP-ribose pyrophosphatase (2003), J. Biol. Chem., 278, 1794-1801.
[Yoshiba 2004] Yoshiba, S.; Ooga, T.; Nakagawa, N.; Shibata, T.; Inoue, Y.; Yokoyama, S.; Kuramitsu, S.; Masui, R. Structural insights into the Thermus thermophilus ADP-ribose pyrophosphatase mechanism via crystal structures with the bound substrate and metal (2004), J. Biol. Chem., 279, 37163-37174.
[Gabelli 2001] Gabelli, S.B.; Bianchet, M.A.; Bessman, M.J.; Amzel, L.M. The structure of ADP-ribose pyrophosphatase reveals the structural basis for the versatility of the Nudix family (2001), Nat. Struct. Biol., 8, 467-472.
[Ooga 2005] Ooga, T.; Yoshiba, S.; Nakagawa, N.; Kuramitsu, S.; Masui, R. Molecular mechanism of the Thermus thermophilus ADP-ribose pyrophosphatase from mutational and kinetic studies (2005), Biochemistry, 44, 9320-9329.
[Carloto 2006] Carloto, A.; Costas, M.J.; Cameselle, J.C.; McLennan, A.G.; Ribeiro, J.M. The specific, submicromolar-K(m) ADP-ribose pyrophosphatase purified from human placenta is enzymically indistinguishable from recombinant NUDT9 protein, including a selectivity for Mn(2+) as activating cation and increase in K(m) for ADP-ribose, both eli (2006), Biochim. Biophys. Acta, 1760, 1545-1551.
[Okuda 2005] Okuda, K.; Hayashi, H.; Nishiyama, Y. Systematic characterization of the ADP-ribose pyrophosphatase family in the Cyanobacterium Synechocystis sp. strain PCC 6803 (2005), J. Bacteriol., 187, 4984-4991.
[Ogawa 2005] Ogawa, T.; Ueda, Y.; Yoshimura, K.; Shigeoka, S. Comprehensive analysis of cytosolic Nudix hydrolases in Arabidopsis thaliana (2005), J. Biol. Chem., 280, 25277-25283.
[Jambunathan 2006] Jambunathan, N.; Mahalingam, R. Analysis of Arabidopsis growth factor gene 1 (GFG1) encoding a nudix hydrolase during oxidative signaling (2006), Planta, 224, 1-11.
[Yu 2007] Yu, H.N.; Song, E.K.; Yoo, S.M.; Lee, Y.R.; Han, M.K.; Yim, C.Y.; Kwak, J.Y.; Kim, J.S. Activation of NUDT5, an ADP-ribose pyrophosphatase, by nitric oxide-mediated ADP-ribosylation (2007), Biochem. Biophys. Res. Commun., 354, 764-768.
[Wakamatsu 2008] Wakamatsu, T.; Nakagawa, N.; Kuramitsu, S.; Masui, R. Structural basis for different substrate specificities of two ADP-ribose pyrophosphatases from Thermus thermophilus HB8 (2008), J. Bacteriol., 190, 1108-1117.
[Zha 2008] Zha, M.; Guo, Q.; Zhang, Y.; Yu, B.; Ou, Y.; Zhong, C.; Ding, J. Molecular mechanism of ADP-ribose hydrolysis by human NUDT5 from structural and kinetic studies (2008), J. Mol. Biol., 379, 568-578.
[Huang 2008] Huang, N.; Sorci, L.; Zhang, X.; Brautigam, C.A.; Li, X.; Raffaelli, N.; Magni, G.; Grishin, N.V.; Osterman, A.L.; Zhang, H. Bifunctional NMN adenylyltransferase/ADP-ribose pyrophosphatase: structure and function in bacterial NAD metabolism (2008), Structure, 16, 196-209.
[Ge 2007] Ge, J.; Wei, Z.; Huang, Y.; Yin, J.; Zhou, Z.; Zhong, J. AcMNPV ORF38 protein has the activity of ADP-ribose pyrophosphatase and is important for virus replication (2007), Virology, 361, 204-211.
[Ogawa 2009] Ogawa, T.; Ishikawa, K.; Harada, K.; Fukusaki, E.; Yoshimura, K.; Shigeoka, S. Overexpression of an ADP-ribose pyrophosphatase, AtNUDX2, confers enhanced tolerance to oxidative stress in Arabidopsis plants (2009), Plant J., 57, 289-301.
[Goncalves 2009] Goncalves, A.M.; Fioravanti, E.; Stelter, M.; McSweeney, S. Structure of an N-terminally truncated Nudix hydrolase DR2204 from Deinococcus radiodurans (2009), Acta Crystallogr. Sect. F, 65, 1083-1087.
[Ito 2011] Ito, R.; Sekiguchi, M.; Setoyama, D.; Nakatsu, Y.; Yamagata, Y.; Hayakawa, H. Cleavage of oxidized guanine nucleotide and ADP sugar by human NUDT5 protein (2011), J. Biochem., 149, 731-738.
[Zha 2006] Zha, M.; Zhong, C.; Peng, Y.; Hu, H.; Ding, J. Crystal structures of human NUDT5 reveal insights into the structural basis of the substrate specificity (2006), J. Mol. Biol., 364, 1021-1033.
[Okazaki 2012] Okazaki, N.; Adachi, M.; Tamada, T.; Kurihara, K.; Ooga, T.; Kamiya, N.; Kuramitsu, S.; Kuroki, R. Crystallization and preliminary neutron diffraction studies of ADP-ribose pyrophosphatase-I from Thermus thermophilus HB8 (2012), Acta Crystallogr. Sect. F, 68, 49-52.
[Ishikawa 2010] Ishikawa, K.; Yoshimura, K.; Ogawa, T.; Shigeoka, S. Distinct regulation of Arabidopsis ADP-ribose/NADH pyrophosphohydrolases, AtNUDX6 and 7, in biotic and abiotic stress responses (2010), Plant Signal. Behav., 5, 839-841.
[Karuppiah 2014] Karuppiah, V.; Thistlethwaite, A.; Dajani, R.; Warwicker, J.; Derrick, J.P. Structure and mechanism of the bifunctional CinA enzyme from Thermus thermophilus (2014), J. Biol. Chem., 289, 33187-33197.
[Cabezas 2015] Cabezas, A.; Ribeiro, J.; Rodrigues, J.; Lopez-Villamizar, I.; Fernandez, A.; Canales, J.; Pinto, R.; Costas, M.; Cameselle, J. Molecular bases of catalysis and ADP-ribose preference of human Mn2+-dependent adpribose/CDP-alcohol diphosphatase and conversion by mutagenesis to a preferential cyclic ADP-ribose phosphohydrolase (2015), PLoS ONE, 10, e0118680.
[Rodrigues 2012] Rodrigues, J.; Fernandez, A.; Canales, J.; Cabezas, A.; Ribeiro, J.; Costas, M.; Cameselle, J. Characterization of Danio rerio Mn2+-dependent ADP-ribose/CDP-alcohol diphosphatase, the structural prototype of the ADPRibase-Mn-like protein family (2012), PLoS ONE, 7, e42249.
[Rafty 2002] Rafty, L.A.; Schmidt, M.T.; Perraud, A.L.; Scharenberg, A.M.; Denu, J.M. Analysis of O-acetyl-ADP-ribose as a target for Nudix ADP-ribose hydrolases (2002), J. Biol. Chem., 277, 47114-47122.
[Arimori 2011] Arimori, T.; Tamaoki, H.; Nakamura, T.; Kamiya, H.; Ikemizu, S.; Takagi, Y.; Ishibashi, T.; Harashima, H.; Sekiguchi, M.; Yamagata, Y. Diverse substrate recognition and hydrolysis mechanisms of human NUDT5 (2011), Nucleic Acids Res., 39, 8972-8983.
[Furuike 2016] Furuike, Y.; Akita, Y.; Miyahara, I.; Kamiya, N. ADP-ribose pyrophosphatase reaction in crystalline state conducted by consecutive binding of two manganese (II) ions as cofactors (2016), Biochemistry, 55, 1801-1812 .
[Njuguna 2019] Njuguna, E.; Coussens, E.G.; Neyt, P.; Aesaert, S.; Storme, V.; Demuynck, K.; Vanhaeren, H.; Dhondt, S.; van Haver, Y.; Paul, L.; Inze, D.; Nelissen, H.; van Lijsebettens, M. Functional analysis of Arabidopsis and maize transgenic lines overexpressing the ADP-ribose/NADH pyrophosphohydrolase, AtNUDX7 (2019), Int. J. Dev. Biol., 63, 45-55 .
[Ribeiro 2018] Ribeiro, J.M.; Canales, J.; Cabezas, A.; Rodrigues, J.R.; Pinto, R.M.; Lopez-Villamizar, I.; Costas, M.J.; Cameselle, J.C. Specific cyclic ADP-ribose phosphohydrolase obtained by mutagenic engineering of Mn2+-dependent ADP-ribose/CDP-alcohol diphosphatase (2018), Sci. Rep., 8, 1036 .
[Debar 2023] Debar, L.; Ishak, L.; Moretton, A.; Anoosheh, S.; Morel, F.; Jenninger, L.; Garreau-Balandier, I.; Vernet, P.; Hofer, A.; van den Wildenberg, S.; Farge, G. NUDT6 and NUDT9, two mitochondrial members of the NUDIX family, have distinct hydrolysis activities (2023), Mitochondrion, 71, 93-103.